sulfoquinovosyl diacylglycerol biosynthesis

Organisms with evidence: Arabidopsis thaliana
Source: PlantCyc 17.0

Reaction steps:
1. UDP-α-D-glucose + sulfite + H+ => UDP-α-D-sulfoquinovopyranose + H2O (EC 3.13.1.1; RXN-1223)
   enzyme: UDP-sulfoquinovose synthase [Arabidopsis thaliana], encoded by AT4G33030; located in chloroplast thylakoid; evidence: PMID 11960029. Note: Photosynthetic membranes need a certain amount of anionic lipids for their proper function. These anionic lipids can be provided either as phospholipids (i.e. phosphatidylglycerol) or as sulfolipids (i.e. sulfoquinovosyldiacylglycerol). The synthesis of sulfoquinovosyldiacylglycerol is not crucial under normal growth conditions. It only becomes important when phosphate is limited.
2. UDP-α-D-sulfoquinovopyranose + a 1,2-diacyl-sn-glycerol => a 1,2-diacyl-3-(6-sulfo-α-D-quinovosyl)-sn-glycerol + UDP + H+ (EC 2.4.1; RXN-1224)
   enzyme: UDP-sulfoquinovose:DAG sulfoquinovosyltransferase [Arabidopsis thaliana], encoded by SQD2 (AT5G01220); located in chloroplast; evidence: PMID 11960029. Note: Photosynthetic membranes need a certain amount of anionic lipids for their proper function. These anionic lipids can be either provided as phospholipids (i.e. phosphatidylglycerol) or sulfolipids (i.e. sulfoquinovosyldiacylglycerol). The synthesis of sulfoquinovosyldiacylglycerol is not crucial under normal growth condition. It only becomes important when phosphate is limited.

Genes (2): AT4G33030, SQD2

Identifier: PWYQT-4427
Pathway class: Fatty Acid and Lipid Biosynthesis
References: PMID 9465123, 15012227, 11073956, 11960029, 10557279, 14675442

Summary:
Photosynthetic membranes, such as plant chloroplast membranes, need a certain amount of anionic lipids for their proper function. These anionic lipids can be either provided as phospholipids (i.e. phosphatidylglycerol) or sulfolipids (i.e. sulfoquinovosyldiacylglycerol or SQDG). SQDG is also classified as a glycolipid. However the characteristic structure of SQDG is the unique head group constituent sulfoquinovose, which is a derivative of glucose where 6-hydroxy is replaced by sulfonate. The synthesis of SQDG is not crucial under normal growth condition. It only becomes important when phosphate is limited[PMID 9465123]. Under such conditions, the increase of SQDG levels compensates the decrease of phospholipids and ensures a constant proportion of anionic lipids in chloroplast membranes [PMID 14675442].
